SPG5 (SGD:S000004803)
GO-CAM causal activity model. Organism: Saccharomyces cerevisiae S288C.

Annotated activities:
- SPG5 acts in proteasome assembly [mutant phenotype: PMID 22904326]
- SPG5 has proteasome binding [direct assay: PMID 22904326]
Other statements:
- SPG5 has no recorded location [no data found: GO_REF:0000015]